Organism: Homo sapiens
Source: Almen2009, classes

Members (12):
1. BOC, CDON, DCC, IGDCC3, IGDCC4, NEO1, PRTG, UNC5A, UNC5B, UNC5C, UNC5CL, UNC5D

Category: IG;NetrinR